Pathway figure: Signaling downstream IL-2/IL-15RB
Paper: Regulation of Mouse NK Cell Development and Function by Cytokines. Antoine Marçais, et al. Front Immunol. 2013;4:450. PMC3859915, Figure 2
Candidate Homo sapiens genes, from OCR of the figure and alias matching: JAK1, JAK3, MTOR

Caption: Signaling downstream IL-2/IL-15Rβ. Upon engagement of IL-2 or IL-15 different tyrosine residues are phosphorylated in the IL-2/15Rβ intracytoplasmic regions, across two main regions (“A” and “H”). These phosphorylations lead to the recruitment and downstream phosphorylation of STAT5 by JAK1 and JAK3. The mTOR pathway takes also part to IL-15 signaling but the mode of mTOR activation is currently unknown. Activation of mTOR is essential to increase NK cell metabolism. PI3K and MAPK are also activated upon IL-2 engagement and probably also upon IL-15 engagement but this requires formal demonstration.
